Causal activity model. Organism: Danio rerio.

1. activity of igf3 [mutant phenotype: PMID 33276384]
   is causally upstream of or within regulation of female gonad development [mutant phenotype: PMID 33276384]

2. activity of igf3 [mutant phenotype: PMID 33276384]
   is causally upstream of or within female sex differentiation [mutant phenotype: PMID 33276384]

3. activity of igf3 [mutant phenotype: PMID 33276384]
   is causally upstream of or within regulation of oogenesis [mutant phenotype: PMID 33276384]
Other statements:
- igf3
- molecular_function
- regulation of female gonad development

Gene products: igf3

Model: Regulation of oogenesis enabled by igf3 Drer